glutathione amide metabolism (MetaCyc pathway; reactions matched in BKMS-react)

1. 2 glutathione amide + NAD+ = glutathione amide disulfide + NADH + H+
   enzyme: glutathione amide reductase (EC 1.8.1.16)
   note: natural substrates
   ids: MetaCyc RXN-6702; SABIO-RK 16128; BRENDA BR49131
2. 2 glutathione amide + H2O2 = glutathione amide disulfide + 2 H2O
   enzyme: glutathione amide-dependent peroxidase (EC 1.11.1.17)
   note: natural substrates
   ids: MetaCyc RXN-6701; BRENDA BR49132
3. glutathione amide + hydrogen sulfide + oxidized electron carrier = reduced two electron carrier + glutathione amide perthiol
   enzyme:  (EC 1.8.99)
   note: natural substrates, generic
   ids: MetaCyc RXN-6703
Gene names in square brackets are Swiss-Prot proteins with that EC number.